Type: protein
Organism: Homo sapiens

Targets:
- [this protein] up-regulates SREBF1 (indirect). PMID 20670887
- [this protein] down-regulates MAPK8 (indirect). PMID 17181399
- [this protein] up-regulates the activity of CAD by phosphorylation at Ser1859. PMID 23429703
- [this protein] up-regulates CAD by phosphorylation at Ser1859. PMID 23429703
- [this protein] up-regulates EIF4B by phosphorylation at Ser422. PMID 15071500
- [this protein] up-regulates the activity of EPRS1 by phosphorylation at Ser999. PMID 28178239
- [this protein] up-regulates ESR1 by phosphorylation at Ser167. PMID 7838153
- [this protein] up-regulates GLI1 by phosphorylation at Ser84. PMID 22439934
- [this protein] up-regulates the activity of PFKFB2 by phosphorylation at Ser466. PMID 2846551, PMID 9211863
- [this protein] up-regulates the activity of PPP1R1B by phosphorylation. PMID 33353667
- [this protein] up-regulates the activity of RPS6 by phosphorylation at Ser236, Ser235. PMID 15809305
- [this protein] up-regulates the activity of SREBF1 by phosphorylation. PMID 33240877
- [this protein] up-regulates the activity of SRPK2 by phosphorylation at Ser494. PMID 29153836, PMID 35674408
- [this protein] up-regulates the activity of TARBP2 by phosphorylation at Ser283, Ser286. PMID 27407113
- [this protein] down-regulates the activity of BAD by phosphorylation. PMID 24771995
- [this protein] down-regulates DEPTOR by phosphorylation at Ser286, Ser291, Ser287. PMID 22017876
- [this protein] down-regulates the activity of EEF2K by phosphorylation at Ser366. PMID 11500364
- [this protein] down-regulates HSPB1 by phosphorylation at Ser78, Ser15, Ser82. PMID 19593530
- [this protein] down-regulates the activity of IRS1 by phosphorylation at Ser270, Ser639, Ser307, Ser1101, Ser527, Ser636. PMID 9312143, PMID 15306821, PMID 16914728
- [this protein] destabilizes IRS1 by phosphorylation at Ser527, Ser639. PMID 18498745
- [this protein] down-regulates the activity of LTC4S by phosphorylation at Ser36. PMID 27365393
- [this protein] down-regulates the activity of MAPKAP1 by phosphorylation. PMID 24161930
- [this protein] destabilizes MRE11 by phosphorylation at Thr597. PMID 28967905
- [this protein] down-regulates the activity of MTOR by phosphorylation at Thr2446. PMID 15905173
- [this protein] down-regulates MXD1 by phosphorylation at Ser145. PMID 18451027
- [this protein] down-regulates the activity of MXI1 by phosphorylation at Ser160. PMID 29507620
- [this protein] down-regulates PDCD4 by phosphorylation at Ser67. PMID 17053147, PMID 18296647
- [this protein] down-regulates the activity of PDPK1 by phosphorylation at Ser549. PMID 35318320
- [this protein] destabilizes PIP5K1C by phosphorylation at Thr553, Ser555. PMID 27780861
- [this protein] down-regulates RICTOR by phosphorylation at Thr1135. PMID 19995915
- [this protein] down-regulates TP63 by phosphorylation at Ser560, Ser477, Thr491. PMID 18769144
- [this protein] destabilizes TRIB2 by phosphorylation at Ser83. PMID 24089522
- [this protein] down-regulates the activity of URI1 by phosphorylation at Ser372. PMID 17936702
- [this protein] acts, with unknown effect, on CCT2 by phosphorylation at Ser260. PMID 19332537
- [this protein] acts, with unknown effect, on POLDIP3 by phosphorylation at Ser385, Ser383. PMID 15341740

Regulator: RPS6KB1
Identifier: P23443
Protein name: Ribosomal protein S6 kinase beta-1